Pathway figure: MicroRNAs in EMT process
Paper: Deciphering the multifaceted role of microRNAs in hepatocellular carcinoma: Integrating literature review and bioinformatics analysis for therapeutic insights. Fereshteh Rahdan, et al. Heliyon. 2024 Oct 30;10(20). PMC11532857, F4
Candidate Homo sapiens genes, from OCR of the figure and alias matching: IRF1, MTOR, STAT3, SRPK1

Caption: MicroRNAs in EMT process. A. In the lower parts of epithelial and endothelial tissues, there is a thin layer of extracellular matrix called basement membrane (BM). Cancer cells must invade the basement membrane of the extracellular matrix to metastasize. Laminins are the main components of the ECM, which are involved in the epithelial-mesenchymal transition (EMT) of the basement membrane (BM) of cancer cells. Cells with (EMT) characteristics are degraded through the matrix metalloproteinase (MMP)-associated pathway. The increased expression of MMPs leads to increased destruction of the basement membrane and the entry of cells with EMT characteristics into the blood circulation, which leads to invasion and then metastasis.B.Increasing miR-345 by targeting IRF1 mRNA and inhibiting the activation of the mTOR/STAT3/AKT triple pathway and reducing the expression of its downstream targets such as Slug, Snail, and Twist reduce EMT in HCC cells. Up-regulation of miR-1296 inhibits hypoxia-promoting effects on metastasis and EMT of HCC cells by targeting SRPK1 gene expression and inhibiting PI3K/AKT signaling pathway activation which both miR-345 and miR-1296 could be used to control the EMT progression
